A KEGG ortholog group

[Pathways]
- Toxoplasmosis (map05145)

This ortholog is microneme protein.
KEGG ortholog K14144
Symbol: MIC3

[References]
- Garcia-Reguet N et al. The microneme protein MIC3 of Toxoplasma gondii is a secretory adhesin that binds to both the surface of the host cells and the surface of the parasite. Cell Microbiol 2:353-64 (2000) doi:10.1046/j.1462-5822.2000.00064.x
